BUR6 (SGD:S000000961)
Organism: Saccharomyces cerevisiae S288C
Type: Gene Ontology causal activity model

Annotated activities:
- BUR6 has chromatin binding [direct assay: PMID 18703679]
- BUR6 has core promoter sequence-specific DNA binding [direct assay: PMID 18703679]
- BUR6 acts in positive regulation of transcription by RNA polymerase II [direct assay: PMID 12237409]
- BUR6 acts in positive regulation of transcription by RNA polymerase II (part of cellular response to heat) [mutant phenotype: PMID 18048413]
- BUR6 acts in negative regulation of transcription by RNA polymerase II [direct assay: PMID 9023340]
- BUR6 acts in positive regulation of transcription by RNA polymerase II (input HSP12) [mutant phenotype: PMID 18048413]
- BUR6 acts in RNA polymerase II preinitiation complex assembly [mutant phenotype: PMID 18048413]
- BUR6 has transcription coactivator activity [direct assay: PMID 12237409]
- BUR6 has transcription corepressor activity [mutant phenotype: PMID 10713169]
Other statements:
- BUR6 (contributes to TBP-class protein binding (input SPT15)) [physical interaction: PMID 9096360]
- BUR6 (part of negative cofactor 2 complex) [physical interaction: PMID 9023340]